(2S)-2-amino-5-iminopentanoate (cpd32987) in ModelSEED biochemistry

formula C5H11N2O2, charge 1, mass 130.146; SMILES [NH2+]=CCC[C@H]([NH3+])C(=O)[O-]; InChIKey DIKLYCVDFLTLOP-BYPYZUCNSA-O

MetaCyc CPD-18938

Formed in:
- (2R,4E)-2-amino-5-({[(2S,3R)-2-hydroxy-3-(1H-indol-3-yl)butanamido]methanimidoyl}amino)pent-4-enoate => N-demethylindolmycin + (2S)-2-amino-5-iminopentanoate (rxn46782)
- NH3 + L-Glutamate5-semialdehyde => H2O + (2S)-2-amino-5-iminopentanoate (rxn48074)